# ACE2
Type: protein
Organism: Homo sapiens
Identifier: Q9BYF1
Protein name: Angiotensin-converting enzyme 2

Targets:
- ACE2 up-regulates Membrane_fusion (phenotype) (indirect). PMID 32231345
- ACE2 up-regulates Receptor_mediated_ endocytosis (phenotype) (indirect). PMID 18554741
- ACE2 is a component of CoV2 Spike protein-ACE2 (complex). PMID 32155444
- ACE2 is a component of Spike protein-ACE2 (complex). PMID 18554741
- ACE2 up-regulates the activity of AGT by cleavage at Pro40, His42. PMID 11815627
- ACE2 up-regulates the activity of APLN by cleavage. PMID 11815627
- ACE2 up-regulates the quantity of Angiotensin 1-7 by cleavage. PMID 32201502
- ACE2 up-regulates the activity of Angiotensin-1 by cleavage at His42, Pro40. PMID 11815627